ATP-dependent 6-phosphofructokinase (gene PFKA, UniProt C0M8V6, HMDBP13031); also called ATP-PFK, Phosphofructokinase, Phosphohexokinase

Organism: Streptococcus equi subsp. equi 4047
EC: 2.7.1.11
Specific function: Catalyzes the phosphorylation of D-fructose 6-phosphate to fructose 1,6-bisphosphate by ATP, the first committing step of glycolysis.
Domains: PFK (PF00365)

Pathways
Biosynthesis of amino acids (map01230); Biosynthesis of secondary metabolites (map01110); Carbon metabolism (map01200); Fructose and mannose metabolism (map00051); Galactose metabolism (map00052); glycolysis; Glycolysis / Gluconeogenesis (map00010); Methane metabolism (map00680); Microbial metabolism in diverse environments (map01120); Pentose phosphate pathway (map00030); RNA degradation (map03018)

Gene Ontology
Biological process: fructose 6-phosphate metabolic process
Cellular component: cytoplasm
Molecular function: 6-phosphofructokinase activity; ATP binding; metal ion binding

References
PMID 19325880